Organism: Staphylococcus aureus (strain JH9)

Sub-pathway: L-threonine from L-aspartate
Step 4 of 5: Homoserine kinase, gene thrB (SaurJH9_1391), UniProt A5ISL2, EC 2.7.1.39
  L-homoserine + ATP = O-phospho-L-homoserine + ADP + H(+) [RHEA:13985]
  Location: Cytoplasm
  Function: Catalyzes the ATP-dependent phosphorylation of L-homoserine to L-homoserine phosphate.
  Evidence for the pathway: by sequence model

Pathway: L-threonine biosynthesis (amino-acid biosynthesis) in Staphylococcus aureus (strain JH9).
